Relations of Homo sapiens SUSD3 in Comparative Toxicogenomics Database, through Pathway Commons
Gene-to-gene relations here were derived automatically, often by joining two papers through a shared chemical. They need not mean that one gene acts on the other.

SUSD3 has its expression controlled by NOG [PMID 27188386]; PPARA [PMID 19710929].
SUSD3 is affected by 17beta-estradiol [PMID 20106945, 21185374]; 2,3,7,8-tetrachlorodibenzodioxine [PMID 20106945, 26238291, 33387578, 34747641]; Copper [PMID 20971185]; O-methyleugenol [PMID 32234424]; S-(1,2-dichlorovinyl)-L-cysteine [PMID 35811015]; aflatoxin B1 [PMID 20106945, 22100608]; all-trans-retinoic acid [PMID 33167477]; benzo[a]pyrene [PMID 20106945, 22316170, 26238291, 27901495, 32234424]; butanal [PMID 26079696]; calcitriol [PMID 26485663]; copper(II) sulfate [PMID 19549813]; cyclosporin A [PMID 20106945]; dorsomorphin [PMID 27188386]; entinostat [PMID 26272509, 27188386]; formaldehyde [PMID 23649840]; genistein [PMID 20884965, 32186404]; lipopolysaccharide [PMID 35811015]; methyl methanesulfonate [PMID 23649840]; methylparaben [PMID 17121429]; nickel atom [PMID 24768652, 25583101]; panobinostat [PMID 26272509, 27188386]; paracetamol [PMID 22230336, 29067470, 33387578]; pentanal [PMID 26079696]; pirinixic acid [PMID 19710929]; quercetin [PMID 21632981].
SUSD3 is affected by sodium arsenite [PMID 29301061]; trichostatin A [PMID 24935251]; valproic acid [PMID 19136453, 23179753, 24383497, 24935251, 25192806, 25979313 and 4 more].